A biochemical reaction

## Equation
UDP-alpha-D-galactose + N-Acylsphingosine <=> UDP + Galactosylceramide

## Compounds
UDP (C00015, C9H14N2O12P2)
UDP-alpha-D-galactose (C00052, C15H24N2O17P2)
N-Acylsphingosine (C00195, C19H36NO3R)
Galactosylceramide (C02686, C25H46NO8R)

## Substrate-product pairs
UDP / UDP-alpha-D-galactose (RC00005)
N-Acylsphingosine / Galactosylceramide (RC00059)

## Pathways
Sphingolipid metabolism (map00600)
Metabolic pathways (map01100)

## Modules
Sulfoglycolipids biosynthesis, ceramide/1-alkyl-2-acylglycerol => sulfatide/seminolipid (M00067)

This reaction is UDP-alpha-D-galactose:N-acylsphingosine D-galactosyltransferase.
KEGG reaction R01500

## Enzymes
N-acylsphingosine galactosyltransferase (EC 2.4.1.47)

## Orthologs
ceramide galactosyltransferase (CGT, UGT8, K04628): human UGT8

## Comment
N-Acyl group can be 2-hydroxylated (see R04322).
Same as: R06277

## Cross-references
RHEA: 13096
